MNXR120594: reaction in the MetaNetX namespace

Reaction: 2-hydroxytrichodiene + an oxidized flavin + H2O = trichodiene + a reduced flavin + O2
Not balanced or not checked.
Compounds:
- 2-hydroxytrichodiene (MNXM164142; metacycM:CPD-18381), C15H24O, charge 0, SMILES C=C1CC(O)C[C@]1(C)[C@]1(C)CC=C(C)CC1
- an oxidized flavin (MNXM729100; chebi:60531), C12H8N4O2*, charge -1, SMILES [*]N1C2=CC(C)=C(C)C=C2N=C2C(=O)[N-]C(=O)N=C21
- H2O (WATER; mnx:WATER), H2O, charge 0, SMILES [H]O[H]
- trichodiene (MNXM3377; chebi:15861), C15H24, charge 0, SMILES C=C1CCC[C@]1(C)[C@]1(C)CC=C(C)CC1
- a reduced flavin (MNXM728238; chebi:62787), C12H11N4O2*, charge 0, SMILES [*]N1C2=CC(C)=C(C)C=C2NC2=C1NC(=O)NC2=O
- O2 (MNXM735438; chebi:15379), O2, charge 0, SMILES O=O
EC numbers: 1.14.14

The same reaction in each source database:
- MetaCyc RXN-17029: trichodiene + a reduced [NADPH-hemoprotein reductase] + dioxygen => 2-hydroxytrichodiene + an oxidized [NADPH-hemoprotein reductase] + H2O
